Relations of Homo sapiens DIO3 in HumanCyc, through Pathway Commons
These relations were computed from reaction records, so a cited paper may support only one of the underlying steps.

DIO3 catalyses a step that follows the step catalysed by ACOX2 [PMID 7593630, 8387517, 12586771, 12746313, 18339710, 18821722]; AKR1D1 [PMID 7593630, 12586771, 12746313, 18339710, 18821722]; AOX1 [PMID 7593630, 12586771, 12746313, 18339710, 18821722]; BZW1 [PMID 7593630, 12586771, 12746313, 18339710, 18821722]; CHDH [PMID 7593630, 12586771, 12746313, 18339710, 18821722, 23906661]; COX15 [PMID 7593630, 12474143, 12586771, 12746313, 18339710, 18821722]; D2HGDH [PMID 7593630, 12586771, 12746313, 15070399, 18339710, 18821722]; GTPBP3 [PMID 7593630, 12011058, 12370316, 12586771, 12746313, 18339710 and 1 more]; HAO1 [PMID 7593630, 12586771, 12746313, 18339710, 18821722]; L2HGDH [PMID 7593630, 12586771, 12746313, 18339710, 18821722]; MTO1 [PMID 7593630, 12011058, 12370316, 12586771, 12746313, 18339710 and 1 more]; RETSAT [PMID 7593630, 12586771, 12746313, 18339710, 18821722].
DIO3 catalyses a step that precedes the step catalysed by ACOX2 [PMID 7593630, 8387517, 12586771, 12746313, 18339710, 18821722]; AKR1D1 [PMID 7593630, 12586771, 12746313, 18339710, 18821722]; AOX1 [PMID 7593630, 12586771, 12746313, 18339710, 18821722]; BZW1 [PMID 7593630, 12586771, 12746313, 18339710, 18821722]; CHDH [PMID 7593630, 12586771, 12746313, 18339710, 18821722, 23906661]; COX15 [PMID 7593630, 12474143, 12586771, 12746313, 18339710, 18821722]; D2HGDH [PMID 7593630, 12586771, 12746313, 15070399, 18339710, 18821722]; GTPBP3 [PMID 7593630, 12011058, 12370316, 12586771, 12746313, 18339710 and 1 more]; HAO1 [PMID 7593630, 12586771, 12746313, 18339710, 18821722]; L2HGDH [PMID 7593630, 12586771, 12746313, 18339710, 18821722]; MTO1 [PMID 7593630, 12011058, 12370316, 12586771, 12746313, 18339710 and 1 more]; RETSAT [PMID 7593630, 12586771, 12746313, 18339710, 18821722]; TPO [PMID 7593630, 12586771, 12746313, 18339710, 18821722].